Regulon: cssR regulon
Species: Bacillus subtilis subsp. subtilis str. 168
Database: Abasy Atlas
Regulator gene: BSU33010, folding stress-sensitive two-component response regulator

Activated targets (5):
- cssS (BSU33020), sensor histidine kinase: weak evidence
- cssR (BSU33010), transcriptional regulatory protein CssR: weak evidence
- yuzO (BSU33029), hypothetical protein: weak evidence
- htrB (BSU33000), serine protease Do-like HtrB: weak evidence
- htrA (BSU12900), serine protease Do-like HtrA: weak evidence
